Pathway figure: Proposed pathway for the biosynthesis of mycobacterial arabinogalactan
Paper: Identification of a Novel Galactosyl Transferase Involved in Biosynthesis of the Mycobacterial Cell Wall. Katarína Mikušová, et al. J Bacteriol. 2006 Sep;188(18):6592-6598. PMC1595490, F1

Caption: Proposed pathway for the biosynthesis of mycobacterial arabinogalactan. AG synthesis is initiated by a transfer of GlcNAc-1-phosphate onto a decaprenyl phosphate and continues with the sequential addition of glycosyl residues to this lipid carrier. Enzymes that have been suggested to be involved in this process are presented.
